Pathway: L-lysine biosynthesis via DAP pathway
Organism: Helicobacter pylori (Campylobacter pylori)

Class: Amino-acid biosynthesis

Sub-pathway: L-lysine from DL-2,6-diaminopimelate
Step 1 of 1: Diaminopimelate decarboxylase, gene lysA, UniProt B4XMC6, EC 4.1.1.20
  meso-2,6-diaminopimelate + H(+) = L-lysine + CO2 [RHEA:15101] PMID:18508763
  Cofactors: pyridoxal 5'-phosphate
  Evidence for the pathway: by sequence model
